SynGO synapse annotation of Rps6ka1
GO-CAM causal activity model. Organism: Rattus norvegicus.
Rationale: Figure 1: RSK1 (RPS6KA1) was enriched in all synaptic biochemical fractions prepared from rat forebrain, including PSD. Figure 4: electron microscopy of RSK1 in Rat hippocampus showed localization to the PSD. "RSK1 immunoreactive aggregations of 200-500 nm in diameter were scattered in the cytoplasm throughout the dendrites (arrows in Fig. 4). Some immunoreactive aggregates were in contact with, or very close to, the dendritic plasma membrane (arrows marked with 1 in Fig. 4a and b) or connected with immunoreactive PSDs (arrows marked with 2 in Fig. 4b) on the dendritic shaft. These results suggested that the immunoreactive aggregates observed in the central region of the dendrite cut longitudinally were close to the dendritic plasma membrane. Spines and spine PSDs were also strongly positive for RSK1 staining (Fig. 4c). Presynaptic terminals were negative for staining. The cytoplasmic region in the dendrites was relatively weak for staining, except for the immunoreactive aggregates.". Experimental description: M&M: "Male Wistar rats (4 weeks old) were examined immunohistochemically at both the light and electron microscopic levels." antibody: mouse monoclonal anti-RSK1 antibody (#R23820) from Transduction Laboratories rabbit polyclonal anti-RSK1 antibody (C-21, #sc-231) from Santa Cruz Biotechnology

Annotated activities:
1. activity of Rps6ka1 [cell fractionation, electron microscopy, immunodetection assay, qualitative western immunoblotting: PMID 10517950]
   occurs in: postsynaptic density (part of glutamatergic synapse (part of forebrain)) [PMID 10517950]

2. activity of Rps6ka1 [cell fractionation, electron microscopy, immunodetection assay, qualitative western immunoblotting: PMID 10517950]
   occurs in: postsynaptic density (part of glutamatergic synapse (part of hippocampal formation)) [PMID 10517950]

Gene products: Rps6ka1